generic acyl-coa for triacylglycerols (cpd16598) in ModelSEED biochemistry

Formed in:
- 0.717 Palmitoyl-CoA + 0.06 strcoa + 0.022 Myristoyl-CoA + 0.052 cis-hexadec-7-enoyl-coa + 0.149 cis-octadec-9-enoyl-coa <=> generic acyl-coa for triacylglycerols (rxn12343)
Consumed in:
- 1,2-Diacyl-sn-glycerol + generic acyl-coa for triacylglycerols <=> CoA + Triglyceride (rxn12345)